Organism: Bos taurus
Type: enzyme
General function: Carbohydrate transport and metabolism
Specific function: Facilitative glucose transporter.

## Associated metabolites
D-Glucose; Sucrose

Protein: Solute carrier family 2, facilitated glucose transporter member 12 (gene SLC2A12, UniProt Q5J316, BMDBP02051)